Organism: Shigella dysenteriae serotype 1 (strain Sd197)

Sub-pathway: protein N(6)-(lipoyl)lysine from lipoate
Step 1 of 2: Lipoate-protein ligase A, gene lplA (SDY_4647), UniProt Q327K9, EC 6.3.1.20
  L-lysyl-[lipoyl-carrier protein] + (R)-lipoate + ATP = N(6)-[(R)-lipoyl]-L-lysyl-[lipoyl-carrier protein] + AMP + diphosphate + H(+) [RHEA:49288]
  Location: Cytoplasm
  Function: Catalyzes both the ATP-dependent activation of exogenously supplied lipoate to lipoyl-AMP and the transfer of the activated lipoyl onto the lipoyl domains of lipoate-dependent enzymes.
  Evidence for the pathway: by sequence model
Step 2 of 2: Lipoate-protein ligase A, gene lplA (SDY_4647), UniProt Q327K9, EC 6.3.1.20
  L-lysyl-[lipoyl-carrier protein] + (R)-lipoate + ATP = N(6)-[(R)-lipoyl]-L-lysyl-[lipoyl-carrier protein] + AMP + diphosphate + H(+) [RHEA:49288]
  Location: Cytoplasm
  Function: Catalyzes both the ATP-dependent activation of exogenously supplied lipoate to lipoyl-AMP and the transfer of the activated lipoyl onto the lipoyl domains of lipoate-dependent enzymes.
  Evidence for the pathway: by sequence model

Pathway: protein lipoylation via exogenous pathway (protein modification) in Shigella dysenteriae serotype 1 (strain Sd197).
